Pathway: UDP-N-acetyl-alpha-D-glucosamine biosynthesis
Organism: Mycolicibacterium gilvum (strain PYR-GCK) (Mycobacterium gilvum (strain PYR-GCK))

Class: Nucleotide-sugar biosynthesis

Sub-pathway: N-acetyl-alpha-D-glucosamine 1-phosphate from alpha-D-glucosamine 6-phosphate (route II)
Step 2 of 2: Bifunctional protein GlmU, gene glmU (Mflv_1944), UniProt A4T6M7, EC 2.7.7.23, 2.3.1.157
  alpha-D-glucosamine 1-phosphate + acetyl-CoA = N-acetyl-alpha-D-glucosamine 1-phosphate + CoA + H(+) [RHEA:13725]
  N-acetyl-alpha-D-glucosamine 1-phosphate + UTP + H(+) = UDP-N-acetyl-alpha-D-glucosamine + diphosphate [RHEA:13509]
  Cofactors: Mg(2+)
  Location: Cytoplasm
  Function: Catalyzes the last two sequential reactions in the de novo biosynthetic pathway for UDP-N-acetylglucosamine (UDP-GlcNAc). The C-terminal domain catalyzes the transfer of acetyl group from acetyl coenzyme A to glucosamine-1-phosphate (GlcN-1-P) to produce N-acetylglucosamine-1-phosphate (GlcNAc-1-P), which is converted into UDP-GlcNAc by the transfer of uridine 5-monophosphate (from uridine 5-triphosphate), a reaction catalyzed by the N-terminal domain.
  Evidence for the pathway: by sequence model

Sub-pathway: UDP-N-acetyl-alpha-D-glucosamine from N-acetyl-alpha-D-glucosamine 1-phosphate
Step 1 of 1: Bifunctional protein GlmU, gene glmU (Mflv_1944), UniProt A4T6M7, EC 2.7.7.23, 2.3.1.157
  alpha-D-glucosamine 1-phosphate + acetyl-CoA = N-acetyl-alpha-D-glucosamine 1-phosphate + CoA + H(+) [RHEA:13725]
  N-acetyl-alpha-D-glucosamine 1-phosphate + UTP + H(+) = UDP-N-acetyl-alpha-D-glucosamine + diphosphate [RHEA:13509]
  Cofactors: Mg(2+)
  Location: Cytoplasm
  Function: Catalyzes the last two sequential reactions in the de novo biosynthetic pathway for UDP-N-acetylglucosamine (UDP-GlcNAc). The C-terminal domain catalyzes the transfer of acetyl group from acetyl coenzyme A to glucosamine-1-phosphate (GlcN-1-P) to produce N-acetylglucosamine-1-phosphate (GlcNAc-1-P), which is converted into UDP-GlcNAc by the transfer of uridine 5-monophosphate (from uridine 5-triphosphate), a reaction catalyzed by the N-terminal domain.
  Evidence for the pathway: by sequence model
